Interactions of natural killer cells in pancreatic cancer
Organism: Homo sapiens. WikiPathways WP5092.
Classified as: natural killer cell; neoplastic cell; pancreatic cancer; pancreatic cancer pathway

This pathway shows the interaction between a Natural Killer cell and a pancreatic tumor cell. With the specific cell receptors found on the NK cell, it is able to recognize malignant cells and secrete cytokines and chemokines to create an enhanced immune response. Their ability to activate both innate- as well as adaptive immune cells makes the NK cell an excellent target for novel immunotherapy treatments against pancreatic cancer. The pathway curation is mainly based on a systemic review by Van Audenaerde et al. in 2018 (10.1016/j.pharmthera.2018.04.003).

Interactions (the order is not curated; it follows the arrows of the diagram):
1. Glucose [tumor cell] -> [Glycolysis] [mitochondria]
2. Glucose [tumor cell] stimulates BMI1 [nucleus]
3. Glucose [tumor cell] -| MICB:MICA complex
4. [Glycolysis] [mitochondria] -> lactate
5. lactate -| NCR1 [natural killer cell] (PMID 29660367)
6. NCR1 [natural killer cell] stimulates Natural killer cell adhesion [natural killer cell] (PMID 29660367)
7. BMI1 [nucleus] stimulates GATA2 [nucleus]
8. GATA2 [nucleus] drives transcription or translation of GATA2 [tumor cell]
9. GATA2 [tumor cell] -| MICB:MICA complex
10. MICB:MICA complex => MICB:MICA:KLRK1 complex (stimulated by ADAM10 [tumor cell], ADAM17 [tumor cell]; PMID 29660367, 33363734)
11. IGHG1 [nucleus] drives transcription or translation of IGHG1 [tumor cell] (PMID 21654544, 29660367)
12. PVR [nucleus] drives transcription or translation of PVR [tumor cell]
13. NCR3LG1:MYC complex drives transcription or translation of NCR3LG1 [tumor cell]
14. NCR3LG1 [tumor cell] => NCR3LG1 (stimulated by ADAM10 [tumor cell], ADAM17 [tumor cell]; PMID 24780758)
15. CD96 [natural killer cell] binds PVR [tumor cell] (PMID 29660367)
16. CD96 [natural killer cell] stimulates Natural killer cell adhesion [natural killer cell] (PMID 29660367)
17. CD226 [natural killer cell] binds PVR [tumor cell] (PMID 29660367)
18. CD226 [natural killer cell] stimulates Natural killer cell adhesion [natural killer cell] (PMID 29660367)
19. CD226 [natural killer cell] stimulates FOXO1 [nucleus] (PMID 30504141)
20. FOXO1 [nucleus] stimulates GZMB [natural killer cell] (PMID 30504141)
21. FOXO1 [nucleus] stimulates PRF1 [natural killer cell] (PMID 30504141)
22. GZMB [natural killer cell] => GZMB [tumor cell] (PMID 23162553)
23. GZMB [tumor cell] stimulates [Apoptosis] [tumor cell]
24. PRF1 [natural killer cell] => PRF1 [tumor cell] (PMID 23162553)
25. FCGR3A [natural killer cell] binds IgE [tumor cell] (PMID 18803764)
26. FCGR3A [natural killer cell] binds IGHG1 [tumor cell] (PMID 21654544)
27. FCGR3A [natural killer cell] -| GZMB [natural killer cell]
28. FCGR3A [natural killer cell] -| PRF1 [natural killer cell]
29. FCGR3A [natural killer cell] stimulates (CCL1, CCL4, CCL5, CCL3, GM-CSF (CSF2), TNF, CCL2, CXCL8, IFNG)
30. (CCL1, CCL4, CCL5, CCL3, GM-CSF (CSF2), TNF, CCL2, CXCL8, IFNG) stimulates Innate immune response; Adaptive immune response
31. NCR1 [nucleus] drives transcription or translation of NCR1 [natural killer cell]
32. NCR3 [nucleus] drives transcription or translation of NCR3 [natural killer cell]
33. NCR3 [natural killer cell] binds NCR3LG1
34. NCR3 [natural killer cell] stimulates Natural killer cell adhesion [natural killer cell] (PMID 29660367)
35. TIGIT [natural killer cell] binds PVR [tumor cell] (PMID 29660367)
36. TIGIT [natural killer cell] -| (CCL1, CCL4, CCL5, CCL3, GM-CSF (CSF2), TNF, CCL2, CXCL8, IFNG)
37. KLRK1 [nucleus] drives transcription or translation of KLRK1 [natural killer cell]
38. KLRK1 [natural killer cell] binds ULBP1 [tumor cell] (PMID 33363734, 29660367)
39. KLRK1 [natural killer cell] binds MICB:MICA complex (PMID 33363734)
40. KLRK1 [natural killer cell] => MICB:MICA:KLRK1 complex
41. KLRK1 [natural killer cell] stimulates (CCL1, CCL4, CCL5, CCL3, GM-CSF (CSF2), TNF, CCL2, CXCL8, IFNG)

Genes and proteins (29): NCR1, BMI1, ULBP1, MICB, GATA2, NCR3, MICA, NCR3LG1, ADAM17, ADAM10, MYC, PVR, IGHG1, KLRK1, PRF1, GZMB, CCL1, CCL4, CCL5, CCL3, CSF2, TNF, CCL2, CD226, FOXO1, CD96, IFNG, TIGIT, FCGR3A

Metabolites: Glucose, lactate, CXCL8

Linked pathways: Apoptosis; Glycolysis
Diagram labels: Nucleus; Tumor cell; Shedding of MICA/B complex prevents binding of KLRK1 to tumor cell; IGHG1 and IgE bind competitively to FCGR3A; Natural killer cell
Notes on components:
- FCGR3A: FcγRIII
Literature for components:
- NCR1: PMID 29660367
- BMI1: PMID 31088566
- ULBP1: PMID 29660367
- MICB: PMID 33363734
- GATA2: PMID 31088566
- NCR3: PMID 29660367
- [Apoptosis]: PMID 12355441
- MICA: PMID 33363734
- ADAM17: PMID 29660367
- ADAM10: PMID 29660367
- NCR3LG1: PMID 29660367, 24780758
- NCR3LG1: PMID 24780758
- PVR: PMID 29660367
- IGHG1: PMID 21654544
- IGHG1: PMID 29660367, 21654544
- [Glycolysis]: PMID 29660367, 28477742
- Glucose: PMID 31088566
- IgE: PMID 18803764
- lactate: PMID 29660367, 28477742
- KLRK1: PMID 31088566
- KLRK1: PMID 29660367
- PRF1: PMID 20536554, 12355441
- GZMB: PMID 20536554, 12355441
- NCR3: PMID 29660367, 31134055
- CD226: PMID 29660367
- FOXO1: PMID 30504141
- CD96: PMID 29660367
- TIGIT: PMID 29660367
- NCR1: PMID 31134055
- FCGR3A: PMID 29660367, 11698225, 21654544
References:
- Van Audenaerde JRM et al. (2018) Natural killer cells and their therapeutic role in pancreatic cancer: A systematic review. Pharmacol Ther. PMID 29660367
- Cooper MA et al. (2001) The biology of human natural killer-cell subsets. Trends Immunol. PMID 11698225
- Grasso C et al. (2017) Drug resistance in pancreatic cancer: Impact of altered energy metabolism. Crit Rev Oncol Hematol. PMID 28477742
- Li X et al. (2011) The presence of IGHG1 in human pancreatic carcinomas is associated with immune evasion mechanisms. Pancreas. PMID 21654544
- Fu SL et al. (2008) Immunoglobulin E antibodies from pancreatic cancer patients mediate antibody-dependent cell-mediated cytotoxicity against pancreatic cancer cells. Clin Exp Immunol. PMID 18803764
- Textor S et al. (2016) The proto-oncogene Myc drives expression of the NK cell-activating NKp30 ligand B7-H6 in tumor cells. Oncoimmunology. PMID 27622013
- Voskoboinik I et al. (2010) Perforin: structure, function, and role in human immunopathology. Immunol Rev. PMID 20536554
- Duan Q et al. (2019) High glucose promotes pancreatic cancer cells to escape from immune surveillance via AMPK-Bmi1-GATA2-MICA/B pathway. J Exp Clin Cancer Res. PMID 31088566
- Krzewski K et al. (2012) Human NK cell lytic granules and regulation of their exocytosis. Front Immunol. PMID 23162553
- Schlecker E et al. (2014) Metalloprotease-mediated tumor cell shedding of B7-H6, the ligand of the natural killer cell-activating receptor NKp30. Cancer Res. PMID 24780758
- Du X et al. (2018) CD226 regulates natural killer cell antitumor responses via phosphorylation-mediated inactivation of transcription factor FOXO1. Proc Natl Acad Sci U S A. PMID 30504141
- Barrow AD et al. (2019) The Natural Cytotoxicity Receptors in Health and Disease. Front Immunol. PMID 31134055
- Pardo J et al. (2002) Granzymes are essential for natural killer cell-mediated and perf-facilitated tumor control. Eur J Immunol. PMID 12355441
- Xing S et al. (2020) NKG2D and MICA/B shedding: a 'tag game' between NK cells and malignant cells. Clin Transl Immunology. PMID 33363734